H4C6 (Homo sapiens): relations recorded in NCI Pathway Interaction Database
Pathway Commons derived these pairs by rule from the database's reactions. Any PMIDs belong to those reactions, and may not test the pair.

H4C6 has its state changed by HDAC10 [PMID 8843877, 9139820, 9150135, 9150137, 9651585, 9790534 and 51 more]; HDAC9.